A KEGG ortholog group

Pathways
Neuroactive ligand-receptor interaction (map04080)
Neutrophil extracellular trap formation (map04613)
Staphylococcus aureus infection (map05150)

Functional classification
KEGG Orthology (KO) > Brite Hierarchies > Protein families: signaling and cellular processes > G protein-coupled receptors
G protein-coupled receptors > Rhodopsin family > Peptide > fMet-Leu-Phe

The ortholog described above: formyl peptide receptor-like
KEGG ortholog K04173
Symbol: FPRL

Genes in model organisms
Homo sapiens (human): FPR2, FPR3
Mus musculus (house mouse): Fpr2, Fpr-rs3, Fpr-rs4, Fpr3, Fpr-rs6, Fpr-rs7
Rattus norvegicus (rat): Fpr2l1, Fpr2, Fpr2l2, Fpr2l3

Cross-references
GO: 0004982

References
Gronert K et al. Identification of a human enterocyte lipoxin A4 receptor that is regulated by interleukin (IL)-13 and interferon gamma and inhibits tumor necrosis factor alpha-induced IL-8 release. J Exp Med 187:1285-94 (1998) PMID:9547339
Bao L et al. Mapping of genes for the human C5a receptor (C5AR), human FMLP receptor (FPR), and two FMLP receptor homologue orphan receptors (FPRH1, FPRH2) to chromosome 19. Genomics 13:437-40 (1992) PMID:1612600
